Vanillic acid and related compounds metabolic pathway in A
An Updated Perspective on the Aromatic Metabolic Pathways of Plant-Derived Homocyclic Aromatic Compounds in Aspergillus niger. Ronnie J. M. Lubbers, et al. Microorganisms. 2025 Aug;13(8). PMC12388069, F4

Vanillic acid and related compounds metabolic pathway in A. niger. Black arrows represent pathways observed in A. niger. Boxes near an arrow represent the enzymes catalyzing the reactions. Pathways that were not observed in A. niger but in other Aspergilli are marked with green (A. japonicus), pink (A. carbonarius), Cyan (A. luchuensis) and yellow (A. parasiticus) arrows
